Curated chemical-gene interactions, Comparative Toxicogenomics Database
Organism: Bos taurus

The compound results in increased expression of mRNA:
- IL1B, MT2A, NOS2, TNF (PMID 22821446)

Compound: lead acetate (MeSH C008261)
